N-caproylglycine
Mus musculus, Comparative Toxicogenomics Database, MeSH C024571

Effects on cell and tissue processes:
- [Doxorubicin affects amino acid metabolic process] which affects the abundance of N-caproylglycine, in Serum (PMID 36587877)
- [fuzi drug herbal co-treated with Huang Qi] affects the reaction [[Doxorubicin affects amino acid metabolic process] which affects the abundance of N-caproylglycine], in Serum (PMID 36587877)
- Huang Qi affects the reaction [[Doxorubicin affects amino acid metabolic process] which affects the abundance of N-caproylglycine], in Serum (PMID 36587877)
